Text mining of the figure suggests these Homo sapiens genes: UBR5, ITCH, TXNIP, APC

Caption: The APC/C collaborates with two different E2s, UBE2C and UBE2S, to assemble branched K11/K48 chains on cyclin A and other mitotic substrates. UBR5 collaborates with an unknown K11-specific E3 to form branched K11/K48 chains of a different architecture on a pathological mutant version of the Huntingtin protein (HTT-Q73). UBR5 has also been reported to synthesize branched K11/K48 chains on newly synthesized misfolded polypeptides. Spt23 and substrates of the ubiquitin fusion degradation pathway are modified with branched K29/K48 chains synthesized by Ufd4 and Ufd2. ITCH cooperates with UBR5 to assemble branched K48/K63 chains on the pro-apoptotic regulator TXNIP. Substrates are colored in green; chain branching E3s are colored in light blue; the color coding for ubiquitins is as described in Fig. .
Paper: Emerging functions of branched ubiquitin chains. Michael E. French, et al. Cell Discov. 2021;7:6. PMC7835216, F2
Pathway figure: Emerging functions of branched ubiquitin chains
